# ddr-1
Organism: Caenorhabditis elegans
Protein name: Discoidin domain-containing receptor A

Ligands in cell-cell communication lists:
col-99 (Putative cuticle collagen 99): listed by Armingol 2022; Cell adhesion; ecm-component; Collagen to Discoidin domain receptor; literature supported